Ortholog: thiosulfate dehydrogenase (quinone) small subunit
KEGG ortholog K16936
Symbol: doxA
EC: 1.8.5.2

[Reactions catalysed]
- 2 Thiosulfate + Decylubiquinone <=> Tetrathionate + Decylubiquinol (R07177)

[Pathways]
- Sulfur metabolism (map00920)
- Metabolic pathways (map01100)
- Microbial metabolism in diverse environments (map01120)
- Sulfur cycle (map01320)

[Modules]
- Sulfur oxidation, tetrathionate intermediate (S4I) pathway, thiosulfate => sulfur + sulfate + thiosulfate (M00984)

[Functional classification]
- Enzymes > 1. Oxidoreductases > 1.8  Acting on a sulfur group of donors > 1.8.5  With a quinone or similar compound as acceptor > 1.8.5.2  thiosulfate dehydrogenase (quinone)

[Cross-references]
- GO: 0043831
- TC: 3.D.4.9

[References]
- Muller FH et al. Coupling of the pathway of sulphur oxidation to dioxygen reduction: characterization of a novel membrane-bound thiosulphate:quinone oxidoreductase. Mol Microbiol 53:1147-60 (2004) doi:10.1111/j.1365-2958.2004.04193.x
- Purschke WG et al. The terminal quinol oxidase of the hyperthermophilic archaeon Acidianus ambivalens exhibits a novel subunit structure and gene organization. J Bacteriol 179:1344-53 (1997) PMID:9023221
